Organism: Homo sapiens
Source: CollecTRI2
Regulator class: DNA-binding transcription factor
Content: signed links from curated resources and from text mining of abstracts (ExTRI2); counts in brackets are statements of an increase or a decrease

Activated targets (44):
- ACTA2 (actin alpha 2, smooth muscle): ExTRI2; PMID 34976199
- ATM (ATM serine/threonine kinase): ExTRI2 (2 up, 0 down); PMID 27038808, 31114249, 17694080, 36999484
- BAX (BCL2 associated X, apoptosis regulator): ExTRI2; PMID 17189187
- BAZ1B (bromodomain adjacent to zinc finger domain 1B): ExTRI2; PMID 32518374
- BBC3 (BCL2 binding component 3): ExTRI2; PMID 17189187
- BCL2 (BCL2 apoptosis regulator): ExTRI2; PMID 23638218
- BIRC5 (baculoviral IAP repeat containing 5): ExTRI2; PMID 34976199
- CAT (catalase): ExTRI2; PMID 24802406
- CCNA2 (cyclin A2): ExTRI2; PMID 31691527
- CD274 (CD274 molecule): ExTRI2 (2 up, 0 down); PMID 36929753
- EGF (epidermal growth factor): ExTRI2; PMID 31691527
- EZH2 (enhancer of zeste 2 polycomb repressive complex 2 subunit): ExTRI2; PMID 26032517
- GLI1 (GLI family zinc finger 1): ExTRI2; PMID 28524856
- HNF4A (hepatocyte nuclear factor 4 alpha): ExTRI2; PMID 26640654
- HOXA9 (homeobox A9): ExTRI2; PMID 21502975
- IL17A (interleukin 17A): ExTRI2; PMID 29975939
- IL22 (interleukin 22): ExTRI2; PMID 29975939
- IL6 (interleukin 6): ExTRI2; PMID 29975939
- KDM1A (lysine demethylase 1A): ExTRI2; PMID 35970393
- MDM2 (MDM2 proto-oncogene): ExTRI2; PMID 37291112
- MIR203A (microRNA 203a): ExTRI2; PMID 24219989
- MTOR (mechanistic target of rapamycin kinase): ExTRI2; PMID 38034359
- NANOG (Nanog homeobox): ExTRI2; PMID 25393219, 22862943
- NCF1 (neutrophil cytosolic factor 1): ExTRI2; PMID 31442911
- NCF2 (neutrophil cytosolic factor 2): ExTRI2; PMID 31442911
- NOX1 (NADPH oxidase 1): ExTRI2; PMID 30018168
- NOX4 (NADPH oxidase 4): ExTRI2 (3 up, 0 down); PMID 30018168, 25526894, 34976199
- PCK2 (phosphoenolpyruvate carboxykinase 2, mitochondrial): ExTRI2; PMID 34166767
- POU5F1 (POU class 5 homeobox 1): ExTRI2; PMID 26091365
- PPARA (peroxisome proliferator activated receptor alpha): ExTRI2; PMID 38034359
- PPARGC1A (PPARG coactivator 1 alpha): ExTRI2; PMID 26640654
- PRKDC (protein kinase, DNA-activated, catalytic subunit): ExTRI2; PMID 20479123
- PYCARD (PYD and CARD domain containing): ExTRI2 (3 up, 0 down); PMID 18701507, 21321083
- RAD51 (RAD51 recombinase): ExTRI2; PMID 31114249
- RHOJ (ras homolog family member J): ExTRI2; PMID 32999272
- RUNX2 (RUNX family transcription factor 2): ExTRI2 (4 up, 0 down); PMID 37247031
- SIRT1 (sirtuin 1): ExTRI2; PMID 35252011
- SKP2 (S-phase kinase associated protein 2): ExTRI2; PMID 23628702
- SMARCA2 (SWI/SNF related BAF chromatin remodeling complex subunit ATPase 2): ExTRI2; PMID 23524580
- SOD2 (superoxide dismutase 2): ExTRI2; PMID 24802406
- SP7 (Sp7 transcription factor): ExTRI2 (4 up, 0 down); PMID 37247031
- ST8SIA4 (ST8 alpha-N-acetyl-neuraminide alpha-2,8-sialyltransferase 4): ExTRI2; PMID 25161885
- STAT3 (signal transducer and activator of transcription 3): ExTRI2; PMID 28984873
- TNK2 (tyrosine kinase non receptor 2): ExTRI2; PMID 33519470

Repressed targets (16):
- CCNB1 (cyclin B1): ExTRI2; PMID 31691527, 29512702
- IL2 (interleukin 2): ExTRI2; PMID 6334579
- TP53 (tumor protein p53): ExTRI2 (0 up, 2 down); PMID 23638218, 24571482, 37291112
- PTGS2 (prostaglandin-endoperoxide synthase 2): ExTRI2; PMID 33129592
- GPX4 (glutathione peroxidase 4): ExTRI2; PMID 33408790
- CDKN1A (cyclin dependent kinase inhibitor 1A): ExTRI2; PMID 31691527
- PPARG (peroxisome proliferator activated receptor gamma): ExTRI2; PMID 34707105, 26388045
- CEBPA (CCAAT enhancer binding protein alpha): ExTRI2 (0 up, 2 down); PMID 26388045
- IGF1 (insulin like growth factor 1): ExTRI2 (0 up, 3 down); PMID 33634483
- ESR1 (estrogen receptor 1): ExTRI2; PMID 36212422
- PTGS1 (prostaglandin-endoperoxide synthase 1): ExTRI2; PMID 33129592
- FABP4 (fatty acid binding protein 4): ExTRI2; PMID 26388045
- CD93 (CD93 molecule): ExTRI2; PMID 34362741
- IRF3 (interferon regulatory factor 3): ExTRI2; PMID 30842237
- MN1 (MN1 proto-oncogene, transcriptional regulator): ExTRI2; PMID 28516501
- CDK1 (cyclin dependent kinase 1): ExTRI2; PMID 31691527

Targets with no sign in the literature, given a positive sign by the database's default rules (23):
- ANKRD2 (ankyrin repeat domain 2): ExTRI2; PMID 24244196
- ATG7 (autophagy related 7): ExTRI2; PMID 34285225
- BECN1 (beclin 1): ExTRI2; PMID 34285225
- CA9 (carbonic anhydrase 9): ExTRI2; PMID 23394073
- CARD16 (caspase recruitment domain family member 16): ExTRI2; PMID 32662801
- CDC6 (cell division cycle 6): ExTRI2; PMID 35409160
- COX17 (cytochrome c oxidase copper chaperone COX17): ExTRI2; PMID 37813994
- F2 (coagulation factor II, thrombin): ExTRI2; PMID 35071191
- FASN (fatty acid synthase): ExTRI2; PMID 27758890
- FOXA2 (forkhead box A2): ExTRI2; PMID 34391847
- GATA1 (GATA binding protein 1): ExTRI2; PMID 32671208
- GCG (glucagon): ExTRI2; PMID 32522488
- H2AX (H2A.X variant histone): ExTRI2; PMID 29795555
- HCP5 (HLA complex P5): ExTRI2; PMID 24137335
- HSP90AA1 (heat shock protein 90 alpha family class A member 1): ExTRI2; PMID 37460462
- KRT16 (keratin 16): ExTRI2; PMID 15923642
- LIPE (lipase E, hormone sensitive type): ExTRI2; PMID 36849520
- LMNA (lamin A/C): ExTRI2; PMID 31576060
- PAX6 (paired box 6): ExTRI2; PMID 34391847
- PNPLA2 (patatin like domain 2, triacylglycerol lipase): ExTRI2; PMID 36849520
- SIRT6 (sirtuin 6): ExTRI2; PMID 25181338, 33026281
- SLC22A7 (solute carrier family 22 member 7): ExTRI2; PMID 33838133
- YY1 (YY1 transcription factor): ExTRI2; PMID 35409160, 37240065

Regulator: KAT8 (lysine acetyltransferase 8)
